RC complex during S-phase of cell cycle

Organism: Homo sapiens

Subunits
Cyclin-A2 (CCNA2, UniProt P20248). Essential for the control of the cell cycle at the G1/S (start) and the G2/M (mitosis) transitions.
Cyclin-dependent kinase 2 (CDK2, UniProt P24941), EC 2.7.11.22. Serine/threonine-protein kinase involved in the control of the cell cycle; essential for meiosis, but dispensable for mitosis. Phosphorylates CTNNB1, USP37, p53/TP53, NPM1, CDK7, RB1, BRCA2, MYC, NPAT, EZH2. Triggers duplication of centrosomes and DNA. Acts at the G1-S transition to promote the E2F transcriptional program and the initiation of DNA synthesis, and modulates G2 progression; controls the timing of entry into mitosis/meiosis by controlling the subsequent activation of cyclin B/CDK1 by phosphorylation, and coordinates the activation of cyclin B/CDK1 at the centrosome and in the nucleus. Crucial role in orchestrating a fine balance between cellular proliferation, cell death, and DNA repair in human embryonic stem cells (hESCs). Activity of CDK2 is maximal during S phase and G2; activated by interaction with cyclin E during the early stages of DNA synthesis to permit G1-S transition, and subsequently activated by cyclin A2 (cyclin A1 in germ cells) during the late stages of DNA replication to drive the transition from S phase to mitosis, the G2 phase. EZH2 phosphorylation promotes H3K27me3 maintenance and epigenetic gene silencing. Phosphorylates CABLES1 (By similarity). Cyclin E/CDK2 prevents oxidative stress-mediated Ras-induced senescence by phosphorylating MYC. Involved in G1-S phase DNA damage checkpoint that prevents cells with damaged DNA from initiating mitosis; regulates homologous recombination-dependent repair by phosphorylating BRCA2, this phosphorylation is low in S phase when recombination is active, but increases as cells progress towards mitosis. In response to DNA damage, double-strand break repair by homologous recombination a reduction of CDK2-mediated BRCA2 phosphorylation. Phosphorylation of RB1 disturbs its interaction with E2F1. NPM1 phosphorylation by cyclin E/CDK2 promotes its dissociates from unduplicated centrosomes, thus initiating centrosome duplication. Cyclin E/CDK2-mediated phosphorylation of NPAT at G1-S transition and until prophase stimulates the NPAT-mediated activation of histone gene transcription during S phase. Required for vitamin D-mediated growth inhibition by being itself inactivated. Involved in the nitric oxide- (NO) mediated signaling in a nitrosylation/activation-dependent manner. USP37 is activated by phosphorylation and thus triggers G1-S transition. CTNNB1 phosphorylation regulates insulin internalization. Phosphorylates FOXP3 and negatively regulates its transcriptional activity and protein stability (By similarity). Phosphorylates CDK2AP2 (PubMed:12944431).
DNA ligase 1 (LIG1, UniProt P18858), EC 6.5.1.1. DNA ligase that seals nicks in double-stranded DNA during DNA replication, DNA recombination and DNA repair.
Poly [ADP-ribose] polymerase 1 (PARP1, UniProt P09874), EC 2.4.2.30. Involved in the base excision repair (BER) pathway, by catalyzing the poly(ADP-ribosyl)ation of a limited number of acceptor proteins involved in chromatin architecture and in DNA metabolism. This modification follows DNA damages and appears as an obligatory step in a detection/signaling pathway leading to the reparation of DNA strand breaks. Mediates the poly(ADP-ribosyl)ation of APLF and CHFR. Positively regulates the transcription of MTUS1 and negatively regulates the transcription of MTUS2/TIP150. With EEF1A1 and TXK, forms a complex that acts as a T-helper 1 (Th1) cell-specific transcription factor and binds the promoter of IFN-gamma to directly regulate its transcription, and is thus involved importantly in Th1 cytokine production.
DNA polymerase alpha catalytic subunit (POLA1, UniProt P09884), EC 2.7.7.7. Plays an essential role in the initiation of DNA replication. During the S phase of the cell cycle, the DNA polymerase alpha complex (composed of a catalytic subunit POLA1/p180, a regulatory subunit POLA2/p70 and two primase subunits PRIM1/p49 and PRIM2/p58) is recruited to DNA at the replicative forks via direct interactions with MCM10 and WDHD1. The primase subunit of the polymerase alpha complex initiates DNA synthesis by oligomerising short RNA primers on both leading and lagging strands. These primers are initially extended by the polymerase alpha catalytic subunit and subsequently transferred to polymerase delta and polymerase epsilon for processive synthesis on the lagging and leading strand, respectively. The reason this transfer occurs is because the polymerase alpha has limited processivity and lacks intrinsic 3' exonuclease activity for proofreading error, and therefore is not well suited for replicating long complexes.
DNA polymerase delta catalytic subunit (POLD1, UniProt P28340), EC 2.7.7.7. Possesses two enzymatic activities: DNA synthesis (polymerase) and an exonucleolytic activity that degrades single stranded DNA in the 3'- to 5'-direction. Required with its accessory proteins (proliferating cell nuclear antigen (PCNA) and replication factor C (RFC) or activator 1) for leading strand synthesis. Also involved in completing Okazaki fragments initiated by the DNA polymerase alpha/primase complex.
DNA polymerase epsilon catalytic subunit A (POLE, UniProt Q07864), EC 2.7.7.7. Participates in DNA repair and in chromosomal DNA replication.
Replication factor C subunit 1 (RFC1, UniProt P35251)
Replication factor C subunit 2 (RFC2, UniProt P35250). The elongation of primed DNA templates by DNA polymerase delta and epsilon requires the action of the accessory proteins proliferating cell nuclear antigen (PCNA) and activator 1. This subunit binds ATP (By similarity).
Replication protein A 70 kDa DNA-binding subunit (RPA1, UniProt P27694). As part of the heterotrimeric replication protein A complex (RPA/RP-A), binds and stabilizes single-stranded DNA intermediates, that form during DNA replication or upon DNA stress. It prevents their reannealing and in parallel, recruits and activates different proteins and complexes involved in DNA metabolism. Thereby, it plays an essential role both in DNA replication and the cellular response to DNA damage (PubMed:9430682). In the cellular response to DNA damage, the RPA complex controls DNA repair and DNA damage checkpoint activation. Through recruitment of ATRIP activates the ATR kinase a master regulator of the DNA damage response (PubMed:24332808). It is required for the recruitment of the DNA double-strand break repair factors RAD51 and RAD52 to chromatin in response to DNA damage (PubMed:17765923). Also recruits to sites of DNA damage proteins like XPA and XPG that are involved in nucleotide excision repair and is required for this mechanism of DNA repair (PubMed:7697716). Plays also a role in base excision repair (BER) probably through interaction with UNG (PubMed:9765279). Through RFWD3 may activate CHEK1 and play a role in replication checkpoint control. Also recruits SMARCAL1/HARP, which is involved in replication fork restart, to sites of DNA damage. May also play a role in telomere maintenance (PubMed:17959650). As part of the alternative replication protein A complex, aRPA, binds single-stranded DNA and probably plays a role in DNA repair. Compared to the RPA2-containing, canonical RPA complex, may not support chromosomal DNA replication and cell cycle progression through S-phase. The aRPA may not promote efficient priming by DNA polymerase alpha but could support DNA synthesis by polymerase delta in presence of PCNA and replication factor C (RFC), the dual incision/excision reaction of nucleotide excision repair and RAD51-dependent strand exchange (PubMed:19996105).
Replication protein A 32 kDa subunit (RPA2, UniProt P15927). As part of the heterotrimeric replication protein A complex (RPA/RP-A), binds and stabilizes single-stranded DNA intermediates, that form during DNA replication or upon DNA stress. It prevents their reannealing and in parallel, recruits and activates different proteins and complexes involved in DNA metabolism. Thereby, it plays an essential role both in DNA replication and the cellular response to DNA damage. In the cellular response to DNA damage, the RPA complex controls DNA repair and DNA damage checkpoint activation. Through recruitment of ATRIP activates the ATR kinase a master regulator of the DNA damage response. It is required for the recruitment of the DNA double-strand break repair factors RAD51 and RAD52 to chromatin in response to DNA damage. Also recruits to sites of DNA damage proteins like XPA and XPG that are involved in nucleotide excision repair and is required for this mechanism of DNA repair. Plays also a role in base excision repair (BER) probably through interaction with UNG. Through RFWD3 may activate CHEK1 and play a role in replication checkpoint control. Also recruits SMARCAL1/HARP, which is involved in replication fork restart, to sites of DNA damage. May also play a role in telomere maintenance.
Replication protein A 14 kDa subunit (RPA3, UniProt P35244). As part of the heterotrimeric replication protein A complex (RPA/RP-A), binds and stabilizes single-stranded DNA intermediates that form during DNA replication or upon DNA stress. It prevents their reannealing and in parallel, recruits and activates different proteins and complexes involved in DNA metabolism. Thereby, it plays an essential role both in DNA replication and the cellular response to DNA damage (PubMed:9430682). In the cellular response to DNA damage, the RPA complex controls DNA repair and DNA damage checkpoint activation. Through recruitment of ATRIP activates the ATR kinase a master regulator of the DNA damage response (PubMed:24332808). It is required for the recruitment of the DNA double-strand break repair factors RAD51 and RAD52 to chromatin, in response to DNA damage. Also recruits to sites of DNA damage proteins like XPA and XPG that are involved in nucleotide excision repair and is required for this mechanism of DNA repair (PubMed:7697716). Plays also a role in base excision repair (BER), probably through interaction with UNG (PubMed:9765279). Through RFWD3 may activate CHEK1 and play a role in replication checkpoint control. Also recruits SMARCAL1/HARP, which is involved in replication fork restart, to sites of DNA damage. May also play a role in telomere maintenance. RPA3 has its own single-stranded DNA-binding activity and may be responsible for polarity of the binding of the complex to DNA (PubMed:19010961). As part of the alternative replication protein A complex, aRPA, binds single-stranded DNA and probably plays a role in DNA repair. Compared to the RPA2-containing, canonical RPA complex, may not support chromosomal DNA replication and cell cycle progression through S-phase. The aRPA may not promote efficient priming by DNA polymerase alpha but could support DNA synthesis by polymerase delta in presence of PCNA and replication factor C (RFC), the dual incision/excision reaction of nucleotide excision repair and RAD51-dependent strand exchange (PubMed:19996105).
DNA topoisomerase 1 (TOP1, UniProt P11387), EC 5.99.1.2